IDH3G (Homo sapiens): relations recorded in HumanCyc
These relations were computed from reaction records, so a cited paper may support only one of the underlying steps.

IDH3G catalyses a step that precedes the step catalysed by GLUD1 [PMID 429360, 753382, 4336621, 10601238, 11903050, 12054821 and 6 more]; GLUD2 [PMID 429360, 3368458, 4336621, 8207021, 10601238, 11903050 and 8 more]; GOT2 [PMID 754189, 1973834, 3346220, 4336621, 6930651, 7460273 and 12 more].